Polypeptide chain elongation in Campylobacter jejuni subsp. doylei (strain ATCC BAA-1458 / RM4099 / 269.97)

Class: Protein biosynthesis

Member: Elongation factor P, gene efp (JJD26997_1379), UniProt A7H4J1
  Location: Cytoplasm
  Function: Involved in peptide bond synthesis. Stimulates efficient translation and peptide-bond synthesis on native or reconstituted 70S ribosomes in vitro. Probably functions indirectly by altering the affinity of the ribosome for aminoacyl-tRNA, thus increasing their reactivity as acceptors for peptidyl transferase.
  Evidence for the pathway: by sequence model
